A KEGG ortholog group

[Diseases]
- Charcot-Marie-Tooth disease (H00264)

[Functional classification]
- KEGG Orthology (KO) > Brite Hierarchies > Protein families: genetic information processing > Membrane trafficking
- Membrane trafficking > Others > Rho GTPase associated proteins > Rho GTPase-activating proteins

The ortholog described above: Rho GTPase-activating protein 19
KEGG ortholog K20640
Symbol: ARHGAP19

[Genes in model organisms]
- Homo sapiens (human): ARHGAP19
- Mus musculus (house mouse): Arhgap19
- Drosophila melanogaster (fruit fly): RhoGAP54D
- Rattus norvegicus (rat): Arhgap19
- Danio rerio (zebrafish): arhgap19

[Cross-references]
- GO: 0005096

[References]
- Lv L et al. Sequence analysis of a human RhoGAP domain-containing gene and characterization of its expression in human multiple tissues. DNA Seq 18:184-9 (2007) doi:10.1080/10425170600752965
